Organism: Homo sapiens

Regulation collected from pathway and interaction resources:
ZG16B (Pancreatic adenocarcinoma up-regulated factor) acts on [this complex] [Cellinker, ICELLNET; PMID 20802527]

Intercellular roles and location: adhesion, cell adhesion, cell surface, extracellular, intracellular, plasma membrane, plasma membrane transmembrane, receptor, transmembrane

Target: CXCR4+TLR2
Identifier: complex of O60603_P61073